# SDHAF3
Organism: Homo sapiens
Identifier: Q9NRP4
Protein name: Succinate dehydrogenase assembly factor 3, mitochondrial

Regulation collected from pathway and interaction resources:
MYC (Myc proto-oncogene protein) activates SDHAF3 [SPIKE; PMID 17093053]

Intercellular roles and location: intracellular